# P2ry6
Organism: Mus musculus
Protein name: P2Y purinoceptor 6

Ligands in cell-cell communication lists:
- Adenosine triphosphate: listed by MEBOCOST; metabolite receptor; PMID 24335194
- Agt (Angiotensinogen): listed by NicheNet v1; predicted
- Avp (Vasopressin-neurophysin 2-copeptin): listed by NicheNet v1; predicted
- Cck (Cholecystokinin): listed by NicheNet v1; predicted
- Copa (Coatomer subunit alpha): listed by LIANA mouse consensus
- Edn1 (Endothelin-1): listed by NicheNet v1; predicted
- Edn2 (Endothelin-2): listed by NicheNet v1; predicted
- Edn3 (Endothelin-3): listed by NicheNet v1; predicted
- F2 (Prothrombin): listed by NicheNet v1; predicted
- Gast (Gastrin): listed by NicheNet v1; predicted
- Gcg (Pro-glucagon): listed by NicheNet v1; predicted
- Ghrl (Appetite-regulating hormone): listed by NicheNet v1; predicted
- Gnrh1 (Progonadoliberin-1): listed by NicheNet v1; predicted
- Grp (Gastrin-releasing peptide): listed by NicheNet v1; predicted
- Hcrt (Hypocretin neuropeptide precursor): listed by NicheNet v1; predicted
- Nmb (Neuromedin-B): listed by NicheNet v1; predicted
- Npff (Pro-FMRFamide-related neuropeptide FF): listed by NicheNet v1; predicted
- Nts (Neurotensin/neuromedin N): listed by NicheNet v1; predicted
- Oxt (Oxytocin-neurophysin 1): listed by NicheNet v1; predicted
- Pmch (Pro-MCH): listed by NicheNet v1; predicted
- Prok1 (Prokineticin-1): listed by NicheNet v1; predicted
- Qrfp (Orexigenic neuropeptide QRFP): listed by NicheNet v1; predicted
- Saa1 (Serum amyloid A-1 protein): listed by NicheNet v1; predicted
- Trh (Pro-thyrotropin-releasing hormone): listed by NicheNet v1; predicted
- Uridine 5'-diphosphate: listed by MEBOCOST; metabolite receptor; PMID 24335194
- Uridine triphosphate: listed by MEBOCOST; metabolite receptor; PMID 24335194
- Uts2 (Urotensin-2): listed by NicheNet v1; predicted
- Uts2b (Urotensin-2B): listed by NicheNet v1; predicted
- Xcl1 (Lymphotactin): listed by NicheNet v1; predicted